Pathway: glutathione biosynthesis
Organism: Yersinia pestis

Class: Sulfur metabolism

Sub-pathway: glutathione from L-cysteine and L-glutamate
Step 1 of 2: Glutamate--cysteine ligase, gene gshA (YPO3301), UniProt Q8ZBU2, EC 6.3.2.2
  L-cysteine + L-glutamate + ATP = gamma-L-glutamyl-L-cysteine + ADP + phosphate + H(+) [RHEA:13285]
  Evidence for the pathway: by sequence model
Step 2 of 2: Glutathione synthetase, gene gshB (YPO0935), UniProt P58582, EC 6.3.2.3
  gamma-L-glutamyl-L-cysteine + glycine + ATP = glutathione + ADP + phosphate + H(+) [RHEA:13557]
  Cofactors: Mg(2+), Mn(2+)
  Evidence for the pathway: by sequence model
